Pathway figure: Dynamic Analysis of Integrated Signaling, Metabolic, and Regulatory Networks
Paper: Dynamic Analysis of Integrated Signaling, Metabolic, and Regulatory Networks. Jong Min Lee, et al. PLoS Comput Biol. 2008 May;4(5):e1000086. PMC2377155, F3
Candidate Homo sapiens genes, from OCR of the figure and alias matching: COL2A1, HMBOX1, ZBTB22, WDTC1, BUB1B, DSTN, GPD1, MAPKAP1, PFKM

Caption: A representative integrated module in S. cerevisiae, the high osmolarity glycerol (HOG) pathway, is illustrated. Signaling reactions appear in the upper left of the figure, metabolic reactions in the upper right, and regulatory reactions in the bottom. The components and reactions within these networks are based on published literature on the S. cerevisiae HOG pathway. Detailed components and reactions are presented in .
